Relations of Homo sapiens GHSR in PhosphoSitePlus, through Pathway Commons

GHSR has its phosphorylation controlled by GRK2 [PMID 35605660]; PRKCA [PMID 35605660].